A compound

Properties:
* Formula: C14H8O5
* Exact mass: 256.0372
* Mol weight: 256.21

Classification:
* Lipids > PK  Polyketides > PK13 Aromatic polyketides > PK1304 Anthracenes and phenanthrenes
* Phytochemical compounds > Polyketides > Anthraquinones > Anthraquinone type

Name of this compound: Anthragallol
KEGG compound C10297

Cross-references:
* CAS: 602-64-2
* PubChem: 12483
* KNApSAcK: C00002792
* NIKKAJI: J1.653E
